5,6-dihydroxy-3-methyl-2-oxo-1,2-dihydroquinoline:NAD+ oxidoreductase
KEGG reaction R05312

Equation
5,6-Dihydroxy-3-methyl-2-oxo-1,2,5,6-tetrahydroquinoline + NAD+ <=> 5,6-Dihydroxy-3-methyl-2-oxo-1,2-dihydroquinoline + NADH + H+

Compounds
  NAD+ (C00003, C21H28N7O14P2)
  NADH (C00004, C21H29N7O14P2)
  H+ (C00080, H)
  5,6-Dihydroxy-3-methyl-2-oxo-1,2-dihydroquinoline (C06725, C10H9NO3)
  5,6-Dihydroxy-3-methyl-2-oxo-1,2,5,6-tetrahydroquinoline (C06726, C10H11NO3)

Substrate-product pairs
  NAD+ / NADH (RC00001)
  5,6-Dihydroxy-3-methyl-2-oxo-1,2-dihydroquinoline / 5,6-Dihydroxy-3-methyl-2-oxo-1,2,5,6-tetrahydroquinoline (RC00891)

Enzymes
  5,6-dihydroxy-3-methyl-2-oxo-1,2,5,6-tetrahydroquinoline dehydrogenase (EC 1.3.1.65)

Cross-references
  RHEA: 24559
